iECIAI39_1322: Benzoate degradation
Organism: Escherichia coli IAI39
1 reaction and 1 gene.

1. 3-oxoadipyl-CoA thiolase (3OXCOAT), EC 2.3.1.16, 2.3.1.174
   CoA + 3-Oxoadipyl-CoA => Acetyl-CoA + Succinyl-CoA  (cytosol)
   Genes: yqeF
   Rhea 19482, 19483; KEGG R00829; MetaNetX MNXR94967